GUCY (Membrane Guanylate Cyclases)
Signalling relations curated in SPIKE. Organism: Homo sapiens.
catalyze the conversion of GTP to cGMP.Pharmacol Rev 52:375-413, 2000

Family with members: GUCY2D, GUCY2F, GUCY2C